Curated chemical-gene interactions, Comparative Toxicogenomics Database
Organism: Drosophila melanogaster

The compound results in increased expression of mRNA:
- ERR (PMID 37269611)

Effects on cell and tissue processes:
- the compound results in decreased larval development (PMID 37269611)
- the compound affects mushroom body development (PMID 37269611)
- the compound results in decreased negative gravitaxis (PMID 37269611)
- the compound affects pupation (PMID 37269611)
- the compound results in decreased social behavior (PMID 37269611)

Compound: 1,1-bis(4-hydroxyphenyl)-2,2-dichloroethylene (MeSH C000705689)
